Organism: Homo sapiens
Source: DisGeNet, disease

Members (10):
- ABCB1, AKT1, APOL2, CALM1, CALM2, CAMK2B, CNR1, FDFT1, GCC1, SCARB1

Category: Cannabis-Related Disorder